Possible Homo sapiens genes, matched automatically to the figure's text: PRKCE, PRKCH, PRKCD, PRKCB, PRKCG, PRKD3, PRKCA, PRKCI, PRKCQ, PRKCZ, S100A12

Caption: A proposed mechanism highlighting the role of AM in the development of morphine tolerance and morphine-associated hyperalgesia. Morphine binds to opiate μ-opioid receptors (μOR) in DRG neurons and activates the PKC, but not PKA, signaling transduction pathway, leading to the upregulation of the synthesis of AM. In turn, AM binds to AM receptors (AMR) expressed in DRG neurons to stimulate the production of AM and CGRP through autocrine and/or paracrine mechanism(s). Accordingly, a chronic morphine treatment can induce the synthesis of both AM and CGRP, leading to the development of hyperalgesia and tolerance to morphine-induced analgesia.
Paper: A Role for Protein Kinase C-Dependent Upregulation of Adrenomedullin in the Development of Morphine Tolerance in Male Rats. Yanguo Hong, et al. J Neurosci. 2010 Sep 15;30(37):12508-12516. PMC6633445, Figure 8
Pathway figure: Proposed mechanism highlighting the role of AM in the development of morphine tolerance and morphine-associated hyperalgesia
